Ligand: camlipixant
Type: synthetic organic

Targets:
P2X3 [P2RX3] (antagonist; pIC50 7.6; human; PMID 30902655)
P2X3 [P2RX3] (antagonist, non-competitive; pIC50 7.6; human; PMID 30902655)